Complex: CREBBP-STAT1 complex
Species: Homo sapiens
Database: CORUM
Description: The results demonstrate that both phosphorylated homodimeric and unphosphorylated monomeric Stat1-alpha can interact with CBP/p300, and their interactions occur at two different regions of both Stat1-alpha and CBP/p300 (PMID: 8986769).
Synonyms: Stat1-alpha-dimer-CBP DNA-protein complex
Functions: nucleus; regulation of DNA-templated transcription; regulation of RNA biosynthetic process
Cell line: U-2 OS human osteosarcoma cells
Purification: pull down; electrophoretic mobility shift assay
Reference: PMID 8986769

Subunits (2):
- CREBBP (CREB binding lysine acetyltransferase): CREB-binding protein
- STAT1 (signal transducer and activator of transcription 1): Signal transducer and activator of transcription 1-alpha/beta; 2 copies
